A KEGG ortholog group

[Pathways]
  Protein processing in endoplasmic reticulum (map04141)
  Phagosome (map04145)
  Efferocytosis (map04148)
  Antigen processing and presentation (map04612)
  Chagas disease (map05142)
  Human cytomegalovirus infection (map05163)
  Human T-cell leukemia virus 1 infection (map05166)
  Herpes simplex virus 1 infection (map05168)
  Epstein-Barr virus infection (map05169)
  Human immunodeficiency virus 1 infection (map05170)

[Diseases]
  Myelofibrosis (H01605)
  Essential thrombocythemia (H01612)

[Functional classification]
  KEGG Orthology (KO) > Brite Hierarchies > Protein families: genetic information processing > Chaperones and folding catalysts
  KEGG Orthology (KO) > Brite Hierarchies > Protein families: signaling and cellular processes > Lectins
  Chaperones and folding catalysts > Other chaperones and cochaperones > Calnexin / calreticulin
  Lectins > L-type lectins

The ortholog described above: calreticulin
KEGG ortholog K08057
Symbol: CALR

[Genes in model organisms]
  Homo sapiens (human): CALR
  Mus musculus (house mouse): Calr4, Calr
  Drosophila melanogaster (fruit fly): Calr
  Caenorhabditis elegans (nematode): crt-1
  Arabidopsis thaliana (thale cress): CRT3, CRT1b, CRT1a
  Rattus norvegicus (rat): Calr, Calr4
  Danio rerio (zebrafish): calr3a, calr3b, calr
  Oryza sativa japonica (Japanese rice): 4334509, 4334675, 4339262, CRO1, 9267167

[References]
  Michalak M et al. Calreticulin, a multi-process calcium-buffering chaperone of the endoplasmic reticulum. Biochem J 417:651-66 (2009) doi:10.1042/BJ20081847
  Holaska JM et al. Calreticulin Is a receptor for nuclear export. J Cell Biol 152:127-40 (2001) doi:10.1083/jcb.152.1.127
  Rokeach LA et al. Characterization of the autoantigen calreticulin. J Immunol 147:3031-9 (1991) PMID:1919005
